# Propan-2-ol
KEGG compound C01845
Also called: 2-Propanol; Isopropanol; Isopropyl alcohol

Properties
Formula: C3H8O
Exact mass: 60.0575
Mol weight: 60.10

Reactions
Acetone + NADPH + H+ <=> Propan-2-ol + NADP+ (R01550, EC 1.1.1.80)
Propane + NADH + H+ + Oxygen <=> Propan-2-ol + NAD+ + H2O (R10702, EC 1.14.13.227)
Propan-2-ol + NAD+ <=> Acetone + NADH + H+ (R10703, EC 1.1.1.-)

Pathways
Butanoate metabolism (map00650)
Metabolic pathways (map01100)

Comment
Same as: D00137

Cross-references
CAS: 67-63-0
PubChem: 4963
ChEBI: 17824
KNApSAcK: C00048438
PDB-CCD: IPA[PDBj]
J-GLOBAL: J1.411G
